# hydroxylaminobenzene:NADP+ oxidoreductase
KEGG reaction R05400

## Equation
Nitrosobenzene + NADPH + H+ <=> Hydroxylaminobenzene + NADP+

## Compounds
* NADPH (C00005, C21H30N7O17P3)
* NADP+ (C00006, C21H29N7O17P3)
* H+ (C00080, H)
* Hydroxylaminobenzene (C02720, C6H7NO)
* Nitrosobenzene (C06876, C6H5NO)

## Substrate-product pairs
* NADPH / NADP+ (RC00001)
* Hydroxylaminobenzene / Nitrosobenzene (RC01361)

## Pathways
* Aminobenzoate degradation (map00627)
* Microbial metabolism in diverse environments (map01120)

## Enzymes
* nitrobenzene nitroreductase (EC 1.7.1.16)

## Orthologs
* nitrobenzene nitroreductase (nbzA, K15057)

## Comment
* nitrobenzene nitroreductase, nbzA
* the first step of two-step reaction (see R11744, R05400+R05401)

## Cross-references
* RHEA: 52891
